THAP5
Organism: Homo sapiens
Identifier: Q7Z6K1
Protein name: THAP domain-containing protein 5

Regulation collected from pathway and interaction resources:
- E2F4 (Transcription factor E2F4) regulates transcription of THAP5 [HTRIdb; PMID 17531812]
- HIF1A (Hypoxia-inducible factor 1-alpha) regulates transcription of THAP5 [HTRIdb; PMID 19828020]

Intercellular roles and location: intracellular